Pathway figure: Integrated network diagram of MYB transcription factors involved in plant hormone regulation of growth and development as well as abiotic stresses
Paper: Structure, evolution, and roles of MYB transcription factors proteins in secondary metabolite biosynthetic pathways and abiotic stresses responses in plants: a comprehensive review. Ziming Ma, et al. Front Plant Sci. 2025;16(NA). PMC12350382, F5

Caption: Integrated network diagram of MYB transcription factors involved in plant hormone regulation of growth and development as well as abiotic stresses. MYB: MYB transcription factors, RD22: responsive to dehydration 22, ARF8.4: auxin response factor 8.4, ARF17, auxin response factor 17; NST1/NST2, NAC secondary wall thickening promoting factor 1/2, JAZs, Jasmonate-ZIM domain containing protein; COI1, coronatine insensitive 1; CPR5, cell progression regulator 5; ZFP6, zinc finger protein 6; C2H2, C2H2 zinc finger protein; DELLA, negative regulatory factors in gibberellin signaling pathway
